Organism: Streptococcus pneumoniae serotype 4 (strain ATCC BAA-334 / TIGR4)

Member: Glycogen synthase, gene glgA (SP_1124), UniProt Q97QS5, EC 2.4.1.21
  [(1->4)-alpha-D-glucosyl](n) + ADP-alpha-D-glucose = [(1->4)-alpha-D-glucosyl](n+1) + ADP + H(+) [RHEA:18189]
  Function: Synthesizes alpha-1,4-glucan chains using ADP-glucose.
  Evidence for the pathway: by sequence model
Member: 1,4-alpha-glucan branching enzyme GlgB, gene glgB (SP_1121), UniProt Q97QS8, EC 2.4.1.18
  Transfers a segment of a (1->4)-alpha-D-glucan chain to a primary hydroxy group in a similar glucan chain.
  Function: Catalyzes the formation of the alpha-1,6-glucosidic linkages in glycogen by scission of a 1,4-alpha-linked oligosaccharide from growing alpha-1,4-glucan chains and the subsequent attachment of the oligosaccharide to the alpha-1,6 position.
  Evidence for the pathway: by sequence model
Member: Glucose-1-phosphate adenylyltransferase, gene glgC (SP_1122), UniProt Q97QS7, EC 2.7.7.27
  alpha-D-glucose 1-phosphate + ATP + H(+) = ADP-alpha-D-glucose + diphosphate [RHEA:12120]
  Evidence for the pathway: by sequence model

Pathway: glycogen biosynthesis (glycan biosynthesis) in Streptococcus pneumoniae serotype 4 (strain ATCC BAA-334 / TIGR4).
